Curated chemical-gene interactions, Comparative Toxicogenomics Database
Organism: organism not stated

The compound results in decreased activity of protein:
- KCNA5 (PMID 23261645)

Interactions in context:
- [Bicuculline co-treated with the compound co-treated with Dizocilpine Maleate] results in decreased susceptibility to PLAT protein (PMID 19911010)

Compound: 4-Aminopyridine (MeSH D015761)
